Reaction: NADH + (3R,6R)-6-hydroxy-3-isopropenylheptanoate = (6E)-8-oxogeranial + NAD(+) + H2O
Not balanced or not checked.
Compounds:
- NADH (MNXM10; chebi:57945), C21H27N7O14P2, charge -2, SMILES NC(=O)C1=CN([C@@H]2O[C@H](COP(=O)([O-])OP(=O)([O-])OC[C@H]3O[C@@H](N4C=NC5=C4N=CN=C5N)[C@H](O)[C@@H]3O)[C@@H](O)[C@H]2O)C=CC1
- (3R,6R)-6-hydroxy-3-isopropenylheptanoate (MNXM1107159; chebi:64225), C10H17O3, charge -1, SMILES C=C(C)[C@H](CC[C@@H](C)O)CC(=O)[O-]
- (6E)-8-oxogeranial (MNXM1790; chebi:64239), C10H14O2, charge 0, SMILES C/C(C=O)=C\CC/C(C)=C/C=O
- NAD(+) (MNXM8; chebi:57540), C21H26N7O14P2, charge -1, SMILES NC(=O)C1=CC=C[N+]([C@@H]2O[C@H](COP(=O)([O-])OP(=O)([O-])OC[C@H]3O[C@@H](N4C=NC5=C4N=CN=C5N)[C@H](O)[C@@H]3O)[C@@H](O)[C@H]2O)=C1
- H2O (WATER; mnx:WATER), H2O, charge 0, SMILES [H]O[H]

The same reaction in each source database:
- ModelSEED: H2O + NAD + 2 H+ + 8-Oxogeranial = NADH + (3R,6R)-6-hydroxy-3-isopropenylheptanoate

Names: aldehyde dehydrogenase [NAD(P)+]; ALDEHYDE-DEHYDROGENASE-NADORNOP+-RXN.c.metaexp.CPD-10047_CPD-9978_NAD_NADH; ALDH; aldehyde:NAD(P)+ oxidoreductase; aldehyde dehydrogenase [NAD(P)(+)]
EC numbers: 1.2.1.5 (aldehyde dehydrogenase [NAD(P)(+)])
Source identifiers: ModelSEED rxn36399
MetaNetX MNXR181716
